DDIAS
Type: protein
Organism: Homo sapiens
Identifier: Q8IXT1
Protein name: DNA damage-induced apoptosis suppressor protein

Curated causal relations that act on it:
1. STUB1 (E3 ubiquitin-protein ligase CHIP) destabilizes DDIAS by ubiquitination.
  Evidence (PMID 28079882; Homo sapiens): HSP70 recruits DDIAS to the CHIP E3 ligase, whereas CHIP promotes the ubiquitination of DDIAS. However, the findings clearly demonstrated that HSP70 was solely involved in CHIP mediated proteasomal degradation of DDIAS.